KIR2DS4
Organism: Homo sapiens
Protein name: Killer cell immunoglobulin-like receptor 2DS4

Ligands in cell-cell communication lists:
1. HLA-C (HLA class I histocompatibility antigen, C alpha chain): listed by CellChatDB (via LIANA), CellChatDB v2, Cellinker (via LIANA), ConnectomeDB2025, ICELLNET v2, LIANA consensus, LRdb, NicheNet v1, NicheNet v2, OmniPath ligrecextra, Ramilowski 2015, connectomeDB2020, iTALK; MHC-I signalling; cell-cell contact; HLA recognition: KIR; plasma membrane ligand; literature supported; stimulation; PMID 28484462, 31138701, 27455421, 15265913, 9521070, 19858347, 31210416
2. HLA-A (HLA class I histocompatibility antigen, A alpha chain): listed by Cellinker (via LIANA), ConnectomeDB2025, ICELLNET v2; HLA recognition: KIR; PMID 19858347
3. HLA-F (HLA class I histocompatibility antigen, alpha chain F): listed by NicheNet v2